MNXR118727: reaction in the MetaNetX namespace

Reaction: 5-phospho-beta-D-ribosylamine = 2'-hydroxypyridoxol
Not balanced or not checked.
Compounds:
- 5-phospho-beta-D-ribosylamine (MNXM1363982; chebi:58681), C5H11NO7P, charge -1, SMILES [NH3+][C@@H]1O[C@H](COP(=O)([O-])[O-])[C@@H](O)[C@H]1O
- 2'-hydroxypyridoxol (MNXM147700; metacycM:CPD-15380), C8H11NO4, charge 0, SMILES OCC1=C(CO)C(O)=C(CO)N=C1

The same reaction in each source database:
- ModelSEED rxn43197: 5-Phosphoribosylamine = 2'-hydroxypyridoxine
